Caption: Mechanistic pathway: from CNDP1 genotype to diabetic kidney disease outcome. Green arrows indicate protective effects; red arrows indicate pathological consequences
Paper: CNDP1 and Diabetic Kidney Disease: From Genetic Susceptibility to Therapeutic Targeting. Bulent Tolga Delibasi, et al. Genes (Basel). 2026 Apr;17(4). PMC13116943, F3
Pathway figure: Mechanistic pathway: from CNDP1 genotype to diabetic kidney disease outcome
